Reaction: (9Z)-octadecenoate (MNXM1364393) + 1-monoacylglycerol (18:1(9Z)) (MNXM147360) = 1,2-Diacyl-sn-glycerol (1,2-di-(9Z)-octadecenoyl, 18:1(9Z)/18:1(9Z)) (MNXM145565) + H2O (WATER)
Not balanced or not checked.
Compounds:
- (9Z)-octadecenoate (MNXM1364393; chebi:30823), C18H33O2, charge -1, SMILES CCCCCCCC/C=C\CCCCCCCC(=O)[O-]
- 1-monoacylglycerol (18:1(9Z)) (MNXM147360; biggM:mag1819Z)
- 1,2-Diacyl-sn-glycerol (1,2-di-(9Z)-octadecenoyl, 18:1(9Z)/18:1(9Z)) (MNXM145565; biggM:12dgr1819Z1819Z)
- H2O (WATER; mnx:WATER), H2O, charge 0, SMILES [H]O[H]

The same reaction in each source database:
- BiGG: H+ + 1-monoacylglycerol (18:1(9Z)) + Octadecenoate (18:1(9Z)) = H2O H2O + 1,2-Diacyl-sn-glycerol (1,2-di-(9Z)-octadecenoyl, 18:1(9Z)/18:1(9Z))
- ModelSEED: H2O + 1,2-Diacyl-sn-glycerol (1,2-di-(9Z)-octadecenoyl, 18:1(9Z)/18:1(9Z)) = H+ + 1-monoacylglycerol (18:1(9Z)) + octadecenoate (18:1(9Z))

Names: 1,2-diacyl-sn-glycerol acylhydrolase (18:1(9Z)/18:1(9Z)); R_DAGAH1819Z1819Z

Source identifiers: BiGG DAGAH1819Z1819Z, ModelSEED rxn34875
MetaNetX MNXR97089
